Organism: Homo sapiens
Location: Cell membrane; Cytoplasm; Cytoplasm; Peripheral membrane protein; Secreted; cytoskeleton
General function: Involved in calcium ion binding
Specific function: Calcium-binding protein. Has antimicrobial activity towards bacteria and fungi. Important for resistance to invasion by pathogenic bacteria. Up-regulates transcription of genes that are under the control of NF-kappa-B. Plays a role in the development of endotoxic shock in response to bacterial lipopolysaccharide (LPS). Promotes tubulin polymerization when unphosphorylated. Promotes phagocyte migration and infiltration of granulocytes at sites of wounding. Plays a role as a pro-inflammatory mediator in acute and chronic inflammation and up-regulates the release of IL8 and cell-surface expression of ICAM1. Extracellular calprotectin binds to target cells and promotes apoptosis. Antimicrobial and proapoptotic activity is inhibited by zinc ions
Domains: S_100 (PF01023)

Associated metabolites:
Calcium

Gene Ontology:
Function: cation binding; calcium ion binding; binding; metal ion binding; ion binding

References:
PMID 15489334, PMID 16710414, PMID 19369195, PMID 18318008, PMID 1286667, PMID 19367720, PMID 3313057, PMID 3405210, PMID 8423249, PMID 9083090, PMID 15331440, PMID 15598812, PMID 16258195, PMID 18786929, PMID 19087201, PMID 19122197, PMID 17553524, PMID 2656677, PMID 2478889, PMID 2776242, PMID 11708798, PMID 19402754, PMID 11851337

Protein: Protein S100-A9 (gene S100A9, UniProt P06702, HMDBP02286, locus 1q21); also called Calgranulin-B, Calprotectin L1H subunit, Leukocyte L1 complex heavy chain, MRP-14, Migration inhibitory factor-related protein 14, S100 calcium-binding protein A9, p14